MNXR147883: D-lysine:2-oxocarboxylate aminotransferase

Reaction: D-lysine (MNXM1364269) + a 2-oxo acid = a D-alpha-amino acid (MNXM774) + 6-amino-2-oxohexanoate (MNXM916)
Not balanced or not checked.
EC numbers: 2.6.1.21 (D-amino-acid transaminase)

The same reaction in each source database:
- KEGG R02851 (D-lysine:2-oxocarboxylate aminotransferase): D-Lysine + 2-Oxo acid <=> 6-Amino-2-oxohexanoate + D-Amino acid
